Reaction: a holo-[(hydroxy)phthioceranic acid synthase] (MNXM162786) + SL1278 (MNXM734911) = a C37-hydroxyphthioceranyl-[(hydroxy)phthioceranic acid synthase] (MNXM164647) + 2-O-sulfo-2'-O-hexadecanoyl-alpha,alpha-trehalose (MNXM82193)
Mass and charge balanced.
Compounds:
- a holo-[(hydroxy)phthioceranic acid synthase] (MNXM162786; metacycM:PKS2), C14H25N3O8PS*2, charge -1, SMILES [*]N[C@@H](COP(=O)([O-])OCC(C)(C)[C@@H](O)C(=O)NCCC(=O)NCCS)C([*])=O
- SL1278 (MNXM734911; metacycM:CPD-18706), C65H123O17S, charge -1, SMILES CCCCCCCCCCCCCCCC(=O)O[C@H]1[C@@H](O[C@H]2O[C@H](CO)[C@@H](O)[C@H](O)[C@H]2OS(=O)(=O)[O-])O[C@H](CO)[C@@H](O)[C@@H]1OC(=O)[C@@H](C)C[C@@H](C)C[C@@H](C)C[C@@H](C)C[C@@H](C)C[C@@H](C)C[C@@H](C)[C@H](O)CCCCCCCCCCCCCCC
- a C37-hydroxyphthioceranyl-[(hydroxy)phthioceranic acid synthase] (MNXM164647; metacycM:C37-hydroxyphthioceranyl-PKS2), C51H97N3O10PS*2, charge -1, SMILES [*]N[C@@H](COP(=O)([O-])OCC(C)(C)[C@@H](O)C(=O)NCCC(=O)NCCSC(=O)[C@@H](C)C[C@@H](C)C[C@@H](C)C[C@@H](C)C[C@@H](C)C[C@@H](C)C[C@@H](C)[C@H](O)CCCCCCCCCCCCCCC)C([*])=O
- 2-O-sulfo-2'-O-hexadecanoyl-alpha,alpha-trehalose (MNXM82193; chebi:60092), C28H51O15S, charge -1, SMILES CCCCCCCCCCCCCCCC(=O)O[C@H]1[C@@H](O[C@H]2O[C@H](CO)[C@@H](O)[C@H](O)[C@H]2OS(=O)(=O)[O-])O[C@H](CO)[C@@H](O)[C@@H]1O

The same reaction in each source database:
- MetaCyc: a C37-hydroxyphthioceranyl-[(hydroxy)phthioceranic acid synthase] + 2'-palmitoyl-2-O-sulfo-alpha,alpha-trehalose => SL1278 + a holo-[(hydroxy)phthioceranic acid synthase]

Names: 2'-acyl-2-O-sulfo-trehalose (hydroxy)phthioceranyltransferase
EC numbers: 2.3.1.283 (2'-acyl-2-O-sulfo-trehalose (hydroxy)phthioceranyltransferase)
Source identifiers: MetaCyc RXN-17319
MetaNetX MNXR120834
